Reaction catalysed:
- a di-trans,poly-cis-dolichyl phosphate + UDP-alpha-D-glucose = a di-trans,poly-cis-dolichyl beta-D-glucosyl phosphate + UDP
Rhea reactions: a di-trans,poly-cis-dolichyl phosphate + UDP-alpha-D-glucose = a di-trans,poly-cis-dolichyl beta-D-glucosyl phosphate + UDP (RHEA:15401)
Pathways recorded on its proteins:
- Protein modification; protein glycosylation (11)

Swiss-Prot proteins (11 in 7 organisms):
- Dictyostelium discoideum (Social amoeba): alg5 (Q54J42)
- Drosophila melanogaster (Fruit fly): wol (Q9VLQ1)
- Homo sapiens (Human): ALG5 (Q9Y673)
- Mus musculus (Mouse): Alg5 (Q9DB25)
- Saccharomyces cerevisiae (strain ATCC 204508 / S288c) (Baker's yeast): ALG5 (P40350)
- Schizosaccharomyces pombe (strain 972 / ATCC 24843) (Fission yeast): alg5 (O60061)
- Trichomonas vaginalis (strain ATCC PRA-98 / G3): ALG5A (A2DZE8), ALG5B (A2EK20), ALG5C (A2ELE6), ALG5D (A2E3C6), ALG5E (A2DSR8)

This is EC 2.4.1.117, dolichyl-phosphate beta-glucosyltransferase.
Class: Transferases (EC 2.-.-.-) > Glycosyltransferases (EC 2.4.-.-) > Hexosyltransferases (EC 2.4.1.-)
Comments:
- Solanesyl phosphate and ficaprenyl phosphate can act as acceptors, more slowly.
